Pathway figure: A proposed mechanism for the adenosine A2AR agonist mediated activation of the cAMP–CREB pathway and induction of immune tolerance
Paper: Graft versus host disease: New insights into A2A receptor agonist therapy. Karlie R. Jones, et al. Comput Struct Biotechnol J. 2015;13:101-105. PMC4334952, F1
Automatic matches of the figure's words to Homo sapiens gene names (unchecked): ADORA2A, ADCY1, ADCY2, ADCY3, ADCY4, ADCY5, ADCY6, ADCY7, ADCY8, ADCY9, ADCY10, ATP8A2, EP300, CREBBP, EIF4E, OPN1LW, PAG1, PCBP4, CREB1, CREB3, CREB5, CREB3L1, CREB3L2, CREB3L3, CREB3L4, CREM, ATF1, ATF2, PRKAR1A, PRKAR1B, PRKAR2A, PRKAR2B, PRKACA, PRKACB, PRKACG, NFKB1, FOXP3, IL10, TNF, IL6, IL1B

Caption: A proposed mechanism for the adenosine A2AR agonist mediated activation of the cAMP–CREB pathway and induction of immune tolerance. The agonist binds to the A2A receptor and activates the Gs protein. The activated Gs protein interacts with adenylyl cyclase (AC), which converts ATP to cAMP. Elevation of intracellular cAMP levels activates protein kinase A (PKA), which phosphorylates the cAMP response element binding protein (CREB) at Ser-133. The phosphorylated CREB expresses a dual function in promoting tolerance. First, by forming a complex with p300 and the nuclear co-factor CBP, CREB is able to bind to CREB response elements (CREs) and activate transcription of anti-inflammatory cytokines such as IL-10 as well as increasing the expression and number of FoxP3+ Tregs. Secondly, activated CREB blocks the NF-κB pathway, which is responsible for the transcription of pro-inflammatory cytokines such as IL-1, IL-6 and TNFα.
